DNA Binding;DNA-Binding: sequence-specific;TF Binding: TF co-factor binding;TF Gene;TF PPI
Organism: Homo sapiens
Source: Lambert2018, tfcat annot

Members (2):
GMEB2, RXRA